Relations of Homo sapiens HSFX3 in Comparative Toxicogenomics Database, through Pathway Commons

HSFX3 is affected by iron dichloride [PMID 35984750]; sodium dodecyl sulfate [PMID 31734321].